L-valine biosynthesis in Chlorobium limicola (strain DSM 245 / NBRC 103803 / 6330)

Class: Amino-acid biosynthesis

Sub-pathway: L-valine from pyruvate
Step 2 of 4: Ketol-acid reductoisomerase (NADP(+)), gene ilvC (Clim_0739), UniProt B3EHP0, EC 1.1.1.86
  (2R)-2,3-dihydroxy-3-methylbutanoate + NADP(+) = (2S)-2-acetolactate + NADPH + H(+) [RHEA:22068]
  (2R,3R)-2,3-dihydroxy-3-methylpentanoate + NADP(+) = (S)-2-ethyl-2-hydroxy-3-oxobutanoate + NADPH + H(+) [RHEA:13493]
  Cofactors: Mg(2+)
  Function: Involved in the biosynthesis of branched-chain amino acids (BCAA). Catalyzes an alkyl-migration followed by a ketol-acid reduction of (S)-2-acetolactate (S2AL) to yield (R)-2,3-dihydroxy-isovalerate. In the isomerase reaction, S2AL is rearranged via a Mg-dependent methyl migration to produce 3-hydroxy-3-methyl-2-ketobutyrate (HMKB). In the reductase reaction, this 2-ketoacid undergoes a metal-dependent reduction by NADPH to yield (R)-2,3-dihydroxy-isovalerate.
  Evidence for the pathway: by sequence model
Step 3 of 4: Dihydroxy-acid dehydratase, gene ilvD (Clim_0742), UniProt B3EHP3, EC 4.2.1.9
  (2R)-2,3-dihydroxy-3-methylbutanoate => 3-methyl-2-oxobutanoate + H2O [RHEA:24809]
  (2R,3R)-2,3-dihydroxy-3-methylpentanoate => (S)-3-methyl-2-oxopentanoate + H2O [RHEA:27694]
  Cofactors: [2Fe-2S] cluster, Mg(2+)
  Evidence for the pathway: by sequence model
